Relations of Homo sapiens EIF3CL in Comparative Toxicogenomics Database, through Pathway Commons

EIF3CL is affected by 2,3,7,8-tetrachlorodibenzodioxine [PMID 29704546]; Cuprizon [PMID 34122009]; N(alpha)-methyl-L-tryptophan [PMID 31054353]; Tetrachlorobisphenol A [PMID 31326446]; aflatoxin M1 [PMID 30928695]; benzatropine [PMID 34122009]; bis(2-ethylhexyl) phthalate [PMID 28412506]; bisphenol A [PMID 37244401]; cyclosporin A [PMID 27989131]; doxorubicin [PMID 29803840]; valproic acid [PMID 19101580].